Pathway figure: Dual roles of interleukin-33 in cognitive function by regulating central nervous system inflammation
Paper: Dual roles of interleukin-33 in cognitive function by regulating central nervous system inflammation. Xiuqin Rao, et al. J Transl Med. 2022;20:369. PMC9382782, F2
Automatic matches of the figure's words to Homo sapiens gene names (unchecked): STAT6, IL33, CCL2

Caption: Inflammatory cytokines intracellular pathways. (1) IL-4 and IL-13 induce arginase I expression via STAT6 activation and arginase I efficiently competes with iNOS for substrate l-arginine, causing a decreased output of NO in astrocytes and microglia. (2) High levels of IL-33 and other pro-inflammatory molecules may activate the NF-κB and MAPKs signaling pathways, which induces numerous pro-inflammatory cytokines, chemokines, and neurotoxic mediators, such as IL-1β, IL-6, IL-8, IFN-γ, TNF-α, CCL2, GMF, NO and ROS in astrocytes and microglia. (3) IL-33 binds to p65 in the nucleus as a transcription factor, blocking the conjugation of p65 to the NF-κB transcription factor. It directly inhibits the nuclear translocation of NF-κB, which inhibits the NF-κB downstream pro-inflammatory signaling pathway and suppresses the inflammatory response. (4) These IL-33-induced inflammatory mediators act on neurons and modulate neuroinflammation, neurodegeneration, apoptosis, and synaptic plasticity, ultimately, cognitive function
